Graphical abstract of TSLP function during sepsis
TSLP Exacerbates Septic Inflammation via Murine Double Minute 2 (MDM2) Signaling Pathway. Na-Ra Han, et al. J Clin Med. 2019 Sep;8(9):1350. PMC6780965, F7

Graphical abstract of TSLP function during sepsis. Production of TSLP is induced via the MDM2/NF-κB signaling pathway in E. coli-stimulated macrophages. TSLP affects inflammatory cytokines production and organ dysfunction during sepsis. Cisplatin protects mice against lethal sepsis by inhibiting the series of reactions. TSLP can be induced directly by E. coli or other proinflammatory stimuli. Multiple cell types such as neutrophils, dendritic cells, natural killer cells, and T cells might be involved in sepsis.

Candidate Homo sapiens genes, from OCR of the figure and alias matching: MDM2, NFKB1, TSLP, TNFRSF10B
